Curated chemical-gene interactions, Comparative Toxicogenomics Database
Organism: Mus musculus

The compound results in decreased expression of protein:
- Il13, Tnf (PMID 19056934)

Compound: 3-(2,4-diamino-6-(3-hydroxyphenyl)pteridin-7-yl)phenol (MeSH C539252)
